FBXO41: pathway-derived functional interactions
Reactome functional interaction network. Organism: Homo sapiens.

FBXO41 acts on [catalysis, same complex, shared input] UBE2A.
FBXO41 acts on and is acted on by [catalysis, same complex, shared input] CCDC22, COMMD1, CUL1, DCUN1D3, RBX1, RPS27A, SKP1, UBA52, UBB, UBC.
FBXO41 acts on and is acted on by [catalysis, shared input] BTRC, CCNF, DTX3L, FBXL12, FBXL13, FBXL14, FBXL15, FBXL16, FBXL18, FBXL19, FBXL20, FBXL21P, FBXL22, FBXL3, FBXL4, FBXL5, FBXL7, FBXL8, FBXO10, FBXO11, FBXO15, FBXO17, FBXO2, FBXO21, FBXO22, FBXO27, FBXO30, FBXO31, FBXO32, FBXO4, FBXO40, FBXO44, FBXO6, FBXO7, FBXO9, FBXW10, FBXW11, FBXW12, FBXW2, FBXW4, FBXW5, FBXW7, FBXW8, FBXW9, HECTD2, HERC5, HERC6, HUWE1, LMO7, LONRF1, MIB2, MYLIP, NEDD4L, RBBP6, RBCK1, RLIM, RNF114, RNF115, RNF144B, RNF19A, RNF19B, RNF213, RNF217, SIAH1, SIAH2, SKP2, SMURF2, SPSB1, TRIM21, TRIM36, TRIM69, TRIP12, UBR2, UNKL, WSB1, ZNRF1, ZNRF2.
FBXO41 is acted on by [catalysis, inhibition, same complex, shared input] DCUN1D1, NEDD8, UBE2M.
FBXO41 is acted on by [catalysis] COPS2, COPS3, COPS4, COPS5, COPS6, COPS7A, COPS7B, COPS8, GPS1.
FBXO41 is functionally linked, without direction, to [same complex, shared input] CAND1.